Pathway: Hypertrophic cardiomyopathy - Homo sapiens (human)
KEGG pathway hsa05410
Organism: Homo sapiens (human) (Eukaryotes > Animals > Mammals > Primates)
Class: Human Diseases > Cardiovascular disease

Hypertrophic cardiomyopathy (HCM) is a primary myocardial disorder with an autosomal dominant pattern of inheritance that is characterized by hypertrophy of the left ventricles with histological features of myocyte hypertrophy, myfibrillar disarray, and interstitial fibrosis. HCM is one of the most common inherited cardiac disorders, with a prevalence in young adults of 1 in 500. Hundreds of mutations in the genes that encode protein constituents of the sarcomere have been identified in HCM. These mutations increase the Ca2+ sensitivity of cardiac myofilaments. Increased myofilament Ca2+ sensitivity is expected to increase the ATP utilization by actomyosin at submaximal Ca2+ concentrations, which might cause an imbalance in energy supply and demand in the heart under severe stress. The inefficient use of ATP suggests that an inability to maintain normal ATP levels could be the central abnormality. This theory might be supported by the discovery of the role of a mutant PRKAG2 gene in HCM, which in active form acts as a central sensing mechanism protecting cells from depletion of ATP supplies. The increase in the myfilament Ca2+ sensitivity well account for the diastolic dysfunction of model animals as well as human patients of HCM. It has been widely proposed that left ventricular hypertrophy is not a primary manifestation but develops as compensatory response to sarcomere dysfunction.

Interactions and regulation
* LAMA1/LAMA2 binds DAG1.
* DAG1 binds DAG1.
* DAG1 binds DMD.
* DMD binds ACTB/ACTG1.
* ITGB1 group (ITGB1, ITGB3, ITGB4, ITGB5, ITGB6, ITGB7, ITGB8) binds ACTB/ACTG1.
* SSPN binds the complex of SGCD + SGCZ/SGCG + SGCB + SGCA/SGCE.
* DTNA binds the complex of SNTA1/SNTB1/SNTB2 + NOS1 + DMD.
* CAV3 binds NOS1.
* TNNC1 binds TNNI3 and TNNT2.
* TNNT2 binds TNNI3 and TPM1 group (TPM1, TPM2, TPM3, TPM4).
* TNNI3 binds ACTC1.
* ACTC1 binds TPM1 group and MYH6/MYH7.
* MYH6/MYH7 binds MYL3 and MYL2.
* MYBPC3 binds MYH6/MYH7.

Genes
* CACNG3 (10368): calcium voltage-gated channel auxiliary subunit gamma 3 [K04868]
* CACNG2 (10369): calcium voltage-gated channel auxiliary subunit gamma 2 [K04867]
* SGCZ (137868): sarcoglycan zeta [K27062]
* DAG1 (1605): dystroglycan 1 [K06265]
* ACE (1636): angiotensin I converting enzyme [K01283; EC 3.4.15.1]
* DES (1674): desmin [K07610]
* DMD (1756): dystrophin [K10366]
* AGT (183): angiotensinogen [K09821]
* DTNA (1837): dystrobrevin alpha [K26998]
* EDN1 (1906): endothelin 1 [K16366]
* EMD (2010): emerin [K12569]
* ITGA11 (22801): integrin subunit alpha 11 [K06587]
* CACNG5 (27091): calcium voltage-gated channel auxiliary subunit gamma 5 [K04870]
* CACNG4 (27092): calcium voltage-gated channel auxiliary subunit gamma 4 [K04869]
* LAMA1 (284217): laminin subunit alpha 1 [K05637]
* IGF1 (3479): insulin like growth factor 1 [K05459]
* IL6 (3569): interleukin 6 [K05405]
* ITGA6 (3655): integrin subunit alpha 6 [K06485]
* ITGA1 (3672): integrin subunit alpha 1 [K06480]
* ITGA2 (3673): integrin subunit alpha 2 [K06481]
* ITGA2B (3674): integrin subunit alpha 2b [K06476]
* ITGA3 (3675): integrin subunit alpha 3 [K06482]
* ITGA4 (3676): integrin subunit alpha 4 [K06483]
* ITGA5 (3678): integrin subunit alpha 5 [K06484]
* ITGA7 (3679): integrin subunit alpha 7 [K06583]
* ITGA9 (3680): integrin subunit alpha 9 [K06585]
* ITGAV (3685): integrin subunit alpha V [K06487]
* ITGB1 (3688): integrin subunit beta 1 [K05719]
* ITGB3 (3690): integrin subunit beta 3 [K06493]
* ITGB4 (3691): integrin subunit beta 4 [K06525]
* ITGB5 (3693): integrin subunit beta 5 [K06588]
* ITGB6 (3694): integrin subunit beta 6 [K06589]
* ITGB7 (3695): integrin subunit beta 7 [K06590]
* ITGB8 (3696): integrin subunit beta 8 [K06591]
* LAMA2 (3908): laminin subunit alpha 2 [K05637]
* LMNA (4000): lamin A/C [K12641]
* MYBPC3 (4607): myosin binding protein C3 [K12568]
* MYH6 (4624): myosin heavy chain 6 [K17751]
* MYH7 (4625): myosin heavy chain 7 [K17751]
* MYL2 (4633): myosin light chain 2 [K10351]
* MYL3 (4634): myosin light chain 3 [K12749]
* NOS1 (4842): nitric oxide synthase 1 [K13240; EC 1.14.13.39]
* ATP2A1 (487): ATPase sarcoplasmic/endoplasmic reticulum Ca2+ transporting 1 [K05853; EC 7.2.2.10]
* ATP2A2 (488): ATPase sarcoplasmic/endoplasmic reticulum Ca2+ transporting 2 [K05853; EC 7.2.2.10]
* ATP2A3 (489): ATPase sarcoplasmic/endoplasmic reticulum Ca2+ transporting 3 [K05853; EC 7.2.2.10]
* PRKAG2 (51422): protein kinase AMP-activated non-catalytic subunit gamma 2 [K07200]
* PRKAG3 (53632): protein kinase AMP-activated non-catalytic subunit gamma 3 [K07200]
* PRKAA1 (5562): protein kinase AMP-activated catalytic subunit alpha 1 [K07198; EC 2.7.11.31]
* PRKAA2 (5563): protein kinase AMP-activated catalytic subunit alpha 2 [K07198; EC 2.7.11.31]
* PRKAB1 (5564): protein kinase AMP-activated non-catalytic subunit beta 1 [K07199]
* PRKAB2 (5565): protein kinase AMP-activated non-catalytic subunit beta 2 [K07199]
* PRKAG1 (5571): protein kinase AMP-activated non-catalytic subunit gamma 1 [K07200]
* CACNA2D3 (55799): calcium voltage-gated channel auxiliary subunit alpha2delta 3 [K04860]
* CACNG8 (59283): calcium voltage-gated channel auxiliary subunit gamma 8 [K04873]
* CACNG7 (59284): calcium voltage-gated channel auxiliary subunit gamma 7 [K04872]
* CACNG6 (59285): calcium voltage-gated channel auxiliary subunit gamma 6 [K04871]
* ACTB (60): actin beta [K05692]
* RYR2 (6262): ryanodine receptor 2 [K04962]
* SGCA (6442): sarcoglycan alpha [K12565]
* SGCB (6443): sarcoglycan beta [K12566]
* SGCD (6444): sarcoglycan delta [K12563]
* SGCG (6445): sarcoglycan gamma [K12564]
* SLC8A2 (6543): solute carrier family 8 member A2 [K05849]
* SLC8A1 (6546): solute carrier family 8 member A1 [K05849]
* SLC8A3 (6547): solute carrier family 8 member A3 [K05849]
* SNTA1 (6640): syntrophin alpha 1 [K24063]
* SNTB1 (6641): syntrophin beta 1 [K24064]
* SNTB2 (6645): syntrophin beta 2 [K24064]
* ACTC1 (70): actin alpha cardiac muscle 1 [K12314]
* TGFB1 (7040): transforming growth factor beta 1 [K13375]
* TGFB2 (7042): transforming growth factor beta 2 [K13376]
* TGFB3 (7043): transforming growth factor beta 3 [K13377]
* ACTG1 (71): actin gamma 1 [K05692]
* TNF (7124): tumor necrosis factor [K03156]
* TNNC1 (7134): troponin C1, slow skeletal and cardiac type [K05865]
* TNNI3 (7137): troponin I3, cardiac type [K12044]
* TNNT2 (7139): troponin T2, cardiac type [K12045]
* TPM1 (7168): tropomyosin 1 [K10373]
* TPM2 (7169): tropomyosin 2 [K10374]
* TPM3 (7170): tropomyosin 3 [K09290]
* TPM4 (7171): tropomyosin 4 [K10375]
* TTN (7273): titin [K12567; EC 2.7.11.1]
* CACNA1C (775): calcium voltage-gated channel subunit alpha1 C [K04850]
* CACNA1D (776): calcium voltage-gated channel subunit alpha1 D [K04851]
* CACNA1F (778): calcium voltage-gated channel subunit alpha1 F [K04853]
* CACNA1S (779): calcium voltage-gated channel subunit alpha1 S [K04857]
* CACNA2D1 (781): calcium voltage-gated channel auxiliary subunit alpha2delta 1 [K04858]
* CACNB1 (782): calcium voltage-gated channel auxiliary subunit beta 1 [K04862]
* CACNB2 (783): calcium voltage-gated channel auxiliary subunit beta 2 [K04863]
* CACNB3 (784): calcium voltage-gated channel auxiliary subunit beta 3 [K04864]
* CACNB4 (785): calcium voltage-gated channel auxiliary subunit beta 4 [K04865]
* CACNG1 (786): calcium voltage-gated channel auxiliary subunit gamma 1 [K04866]
* SSPN (8082): sarcospan [K22194]
* ITGA10 (8515): integrin subunit alpha 10 [K06586]
* ITGA8 (8516): integrin subunit alpha 8 [K06584]
* CAV3 (859): caveolin 3 [K12959]
* SGCE (8910): sarcoglycan epsilon [K27061]
* CACNA2D2 (9254): calcium voltage-gated channel auxiliary subunit alpha2delta 2 [K04859]
* CACNA2D4 (93589): calcium voltage-gated channel auxiliary subunit alpha2delta 4 [K04861]

Compounds on the reference map, across all species
ATP; Calcium cation; Sodium cation

Diseases
* Hypertrophic cardiomyopathy (H00292)

Drugs
* Aficamten (USAN/INN); Mavacamten (JAN/USAN/INN)

Related pathways
* Cardiac muscle contraction; TGF-beta signaling pathway; ECM-receptor interaction; Renin-angiotensin system; JAK-STAT signaling pathway

References
* Fatkin D and Graham RM. Molecular mechanisms of inherited cardiomyopathies. Physiol Rev 82:945-80 (2002) doi:10.1152/physrev.00012.2002
* Moolman-Smook JC et al. Molecular genetics of cardiomyopathy: changing times, shifting paradigms. Cardiovasc J S Afr 14:145-55 (2003)
* Taylor MR et al. Familial hypertrophic cardiomyopathy: clinical features, molecular genetics and molecular genetic testing. Expert Rev Mol Diagn 4:99-113 (2004) doi:10.1586/14737159.4.1.99
* Marian AJ. Pathogenesis of diverse clinical and pathological phenotypes in hypertrophic cardiomyopathy. Lancet 355:58-60 (2000) doi:10.1016/S0140-6736(99)06187-5
* Blair E et al. Mutations in the gamma(2) subunit of AMP-activated protein kinase cause familial hypertrophic cardiomyopathy: evidence for the central role of energy compromise in disease pathogenesis. Hum Mol Genet 10:1215-20 (2001) doi:10.1093/hmg/10.11.1215
* Franz WM et al. Cardiomyopathies: from genetics to the prospect of treatment. Lancet 358:1627-37 (2001) doi:10.1016/S0140-6736(01)06657-0
* Morimoto S. Sarcomeric proteins and inherited cardiomyopathies. Cardiovasc Res 77:659-66 (2008) doi:10.1093/cvr/cvm084
* Cambronero F et al. Biomarkers of pathophysiology in hypertrophic cardiomyopathy: implications for clinical management and prognosis. Eur Heart J 30:139-51 (2009) doi:10.1093/eurheartj/ehn538
* Towbin JA and Bowles NE. The failing heart. Nature 415:227-33 (2002) doi:10.1038/415227a
* Sorajja P et al. The molecular genetics of hypertrophic cardiomyopathy: prognostic implications. Europace 2:4-14 (2000) doi:10.1053/eupc.1999.0067
* Landstrom AP et al. Molecular and functional characterization of novel hypertrophic cardiomyopathy susceptibility mutations in TNNC1-encoded troponin C. J Mol Cell Cardiol 45:281-8 (2008) doi:10.1016/j.yjmcc.2008.05.003
